5,6-epoxycholesterol
Homo sapiens, Comparative Toxicogenomics Database, MeSH C119784

Effects on cell and tissue processes:
- [Ozone results in increased cholesterol metabolic process] which results in increased chemical synthesis of 5,6-epoxycholesterol, in Lung (PMID 27703007)
- [Ozone results in increased cholesterol metabolic process] which results in increased chemical synthesis of 5,6-epoxycholesterol, in Bronchi, Epithelial Cells, Cell Line (PMID 27703007)
- [Ozone results in increased cholesterol metabolic process] which results in increased chemical synthesis of 5,6-epoxycholesterol, in Bronchi, Epithelial Cells, Cells, Cultured (PMID 27703007)
- 5,6-epoxycholesterol results in increased positive regulation of NF-kappaB transcription factor activity, in Bronchi, Epithelial Cells, Cell Line (PMID 27703007)
